dync2li1 (ZFIN:ZDB-GENE-040426-1230)
GO-CAM causal activity model. Organism: Danio rerio.

Annotated activities:
- dync2li1 acts causally upstream of or within intraciliary transport [mutant phenotype: PMID 19474410]
Other statements:
- dync2li1 (located in non-motile cilium) [mutant phenotype: PMID 19474410]